MNXR165914: isoflavone 7-O-methyltransferase

Reaction: S-adenosyl-L-homocysteine (MNXM1102167) + H(+) (MNXM1) + a 7-methoxyisoflavone (MNXM742340) = S-adenosyl-L-methionine (MNXM1363767) + a 7-hydroxyisoflavone (MNXM39119)
Mass and charge balanced.
Compounds:
- S-adenosyl-L-homocysteine (MNXM1102167; chebi:57856), C14H20N6O5S, charge 0, SMILES NC1=NC=NC2=C1N=CN2[C@@H]1O[C@H](CSCC[C@H]([NH3+])C(=O)[O-])[C@@H](O)[C@H]1O
- H(+) (MNXM1; mnx:PROTON), H, charge 1, SMILES [H+]
- a 7-methoxyisoflavone (MNXM742340; chebi:140356), C16H3O3*9, charge 0, SMILES [*]C1=C(C2=C([*])C([*])=C([*])C([*])=C2[*])C(=O)C2=C([*])C([*])=C(OC)C([*])=C2O1
- S-adenosyl-L-methionine (MNXM1363767; chebi:59789), C15H23N6O5S, charge 1, SMILES C[S+](CC[C@H]([NH3+])C(=O)[O-])C[C@H]1O[C@@H](N2C=NC3=C2N=CN=C3N)[C@H](O)[C@@H]1O
- a 7-hydroxyisoflavone (MNXM39119; chebi:55465), C15HO3*9, charge 0, SMILES [*]C1=C(C2=C([*])C([*])=C([*])C([*])=C2[*])C(=O)C2=C([*])C([*])=C(O)C([*])=C2O1
EC numbers: 2.1.1.150 (isoflavone 7-O-methyltransferase)

The same reaction in each source database:
- Rhea 17933: a 7-hydroxyisoflavone + S-adenosyl-L-methionine = a 7-methoxyisoflavone + S-adenosyl-L-homocysteine + H(+)
